Peptidoglycan biosynthesis in Campylobacter jejuni subsp. jejuni serotype O:6 (strain 81116 / NCTC 11828)

Class: Cell wall biogenesis

Member: D-alanine--D-alanine ligase, gene ddl (C8J_0749), UniProt A8FLL1, EC 6.3.2.4
  2 D-alanine + ATP = D-alanyl-D-alanine + ADP + phosphate + H(+) [RHEA:11224]
  Cofactors: Mg(2+), Mn(2+)
  Location: Cytoplasm
  Evidence for the pathway: by sequence model
Member: Phospho-N-acetylmuramoyl-pentapeptide-transferase, gene mraY (C8J_0408), UniProt A8FKM0, EC 2.7.8.13
  UDP-N-acetyl-alpha-D-muramoyl-L-alanyl-gamma-D-glutamyl-meso-2,6-diaminopimeloyl-D-alanyl-D-alanine + di-trans,octa-cis-undecaprenyl phosphate = di-trans,octa-cis-undecaprenyl diphospho-N-acetyl-alpha-D-muramoyl-L-alanyl-D-glutamyl-meso-2,6-diaminopimeloyl-D-alanyl-D-alanine + UMP [RHEA:28386]
  Cofactors: Mg(2+)
  Location: Cell inner membrane; Multi-pass membrane protein
  Evidence for the pathway: by sequence model
Member: UDP-N-acetylglucosamine 1-carboxyvinyltransferase, gene murA (C8J_0805), UniProt A8FLR7, EC 2.5.1.7
  phosphoenolpyruvate + UDP-N-acetyl-alpha-D-glucosamine = UDP-N-acetyl-3-O-(1-carboxyvinyl)-alpha-D-glucosamine + phosphate [RHEA:18681]
  Location: Cytoplasm
  Function: Cell wall formation. Adds enolpyruvyl to UDP-N-acetylglucosamine.
  Evidence for the pathway: by sequence model
Member: UDP-N-acetylmuramate--L-alanine ligase, gene murC (C8J_0996), UniProt A8FMA8, EC 6.3.2.8
  UDP-N-acetyl-alpha-D-muramate + L-alanine + ATP = UDP-N-acetyl-alpha-D-muramoyl-L-alanine + ADP + phosphate + H(+) [RHEA:23372]
  Location: Cytoplasm
  Function: Cell wall formation.
  Evidence for the pathway: by sequence model
Member: UDP-N-acetylmuramoylalanine--D-glutamate ligase, gene murD (C8J_0407), UniProt A8FKL9, EC 6.3.2.9
  UDP-N-acetyl-alpha-D-muramoyl-L-alanine + D-glutamate + ATP = UDP-N-acetyl-alpha-D-muramoyl-L-alanyl-D-glutamate + ADP + phosphate + H(+) [RHEA:16429]
  Location: Cytoplasm
  Function: Cell wall formation. Catalyzes the addition of glutamate to the nucleotide precursor UDP-N-acetylmuramoyl-L-alanine (UMA).
  Evidence for the pathway: by sequence model
Member: UDP-N-acetylglucosamine--N-acetylmuramyl-(pentapeptide) pyrophosphoryl-undecaprenol N-acetylglucosamine transferase, gene murG (C8J_0976), UniProt A8FM88, EC 2.4.1.227
  di-trans,octa-cis-undecaprenyl diphospho-N-acetyl-alpha-D-muramoyl-L-alanyl-D-glutamyl-meso-2,6-diaminopimeloyl-D-alanyl-D-alanine + UDP-N-acetyl-alpha-D-glucosamine = di-trans,octa-cis-undecaprenyl diphospho-[N-acetyl-alpha-D-glucosaminyl-(1->4)]-N-acetyl-alpha-D-muramoyl-L-alanyl-D-glutamyl-meso-2,6-diaminopimeloyl-D-alanyl-D-alanine + UDP + H(+) [RHEA:31227]
  Location: Cell inner membrane; Peripheral membrane protein; Cytoplasmic side
  Evidence for the pathway: by sequence model
